Dysregulated underperforming Toll Like Receptors (TLRs) leading to high pathogen load
Adverse outcome pathway 378, AOP-Wiki. Short name: Poor TLR function leading to high pathogen load

Events in order:
1. Molecular initiating event: Toll Like Receptor (TLR) Dysregulation [molecular level]